Organism: Streptococcus suis (strain 98HAH33)

Sub-pathway: glycine from L-serine
Step 1 of 1: Serine hydroxymethyltransferase, gene glyA (SSU98_0850), UniProt A4W0W9, EC 2.1.2.1
  (6R)-5,10-methylene-5,6,7,8-tetrahydrofolate + glycine + H2O = (6S)-5,6,7,8-tetrahydrofolate + L-serine [RHEA:15481]
  Cofactors: pyridoxal 5'-phosphate
  Location: Cytoplasm
  Evidence for the pathway: by sequence model

Pathway: glycine biosynthesis (amino-acid biosynthesis) in Streptococcus suis (strain 98HAH33).
